Glycoprotein D-mannose (cpd02086) in ModelSEED biochemistry

formula C34H57N5O23, charge 0, mass 903.0; SMILES CC(=O)N[C@H]1[C@H](O[C@H]2[C@H](O)[C@@H](NC(C)=O)C(NC(=O)C[C@H](NC(C)=O)C(N)=O)O[C@@H]2CO)O[C@H](CO)[C@@H](O[C@@H]2O[C@H](CO[C@@H]3O[C@H](CO)[C@@H](O)[C@H](O)[C@@H]3O)[C@@H](O)[C@H](O)[C@@H]2O)[C@@H]1O; InChIKey KPDVTFCJZARBOY-YZYVISRGSA-N

Synonyms: D-Mannosylglycoprotein; D-mannosylglycoprotein; alpha-D-mannopyranoside; alpha-D-mannopyranosides; alpha-D-mannose derivative; alpha-D-mannosides

KEGG C03268; MetaCyc CPD-8560; ChEBI 27535

Formed in:
- H2O + Glycoprotein 6-(D-glucose-1-phospho)-D-mannose <=> H+ + Glucose-1-phosphate + Glycoprotein D-mannose (rxn02919, EC 3.1.4.51)
Consumed in:
- UDP-glucose + Glycoprotein D-mannose <=> H+ + UMP + Glycoprotein 6-(D-glucose-1-phospho)-D-mannose (rxn02918, EC 2.7.8.19)
- Glycoprotein D-mannose + UDP-GLUCOSE <=> H+ + UMP + Glycoprotein 6-(D-glucose-1-phospho)-D-mannose (rxn17721, EC 2.7.8.19)